# L-2,4-diaminobutyrate decarboxylase
KEGG ortholog K13745
Symbol: ddc
EC: 4.1.1.86

Reactions catalysed
- L-2,4-Diaminobutanoate <=> 1,3-Diaminopropane + CO2 (R07650)

Pathways
- Glycine, serine and threonine metabolism (map00260)
- Biosynthesis of various siderophores (map00975)
- Metabolic pathways (map01100)
- Biosynthesis of secondary metabolites (map01110)
- Microbial metabolism in diverse environments (map01120)

Modules
- Schizokinen biosynthesis, glutamate => schizokinen (M01054)

Functional classification
- Enzymes > 4. Lyases > 4.1  Carbon-carbon lyases > 4.1.1  Carboxy-lyases > 4.1.1.86  diaminobutyrate decarboxylase

Cross-references
- COG: COG0076
- GO: 0033983

References
- Ikai H and Yamamoto S. Identification and analysis of a gene encoding L-2,4-diaminobutyrate:2-ketoglutarate 4-aminotransferase involved in the 1,3-diaminopropane production pathway in Acinetobacter baumannii. J Bacteriol 179:5118-25 (1997) PMID:9260954
- Ikai H and Yamamoto S. Sequence analysis of the gene encoding a novel L-2,4-diaminobutyrate decarboxylase of Acinetobacter baumannii: similarity to the group II amino acid decarboxylases. Arch Microbiol 166:128-31 (1996) PMID:8772175
